quinoxaline-2-carboxylate biosynthesis (MetaCyc pathway)

10 reactions in ModelSEED biochemistry, ordered through shared intermediates.

1. ATP + L-Tryptophan + ACP <=> PPi + AMP + Trp-Tryptophanyl-Carrier-Proteins
  unnamed reaction, rxn44342; EC 6.2.1.af
2. NADPH + O2 + H+ + Trp-Tryptophanyl-Carrier-Proteins <=> H2O + NADP + Beta-hydroxy-Trp-Tryptophanyl-CP
  unnamed reaction, rxn42888
3. H2O + Beta-hydroxy-Trp-Tryptophanyl-CP <=> H+ + ACP + (S)-beta-hydroxy-L-tryptophan
  unnamed reaction, rxn44655
4. O2 + (S)-beta-hydroxy-L-tryptophan => (R)-N-formyl-beta-hydroxy-L-kynurenine
  unnamed reaction, rxn47311
5. H2O + (R)-N-formyl-beta-hydroxy-L-kynurenine => Formate + H+ + (2S,3R)-4-(2-aminophenyl)-2-amino-3-hydroxy-4-oxobutanoate
  unnamed reaction, rxn45594
6. H2O + FAD + (2S,3R)-4-(2-aminophenyl)-2-amino-3-hydroxy-4-oxobutanoate <=> 2 H+ + FADH2 + (2S,3R)-2-[(2-aminophenyl)amino]-3-carboxy-3-hydroxypropanoate
  unnamed reaction, rxn47935; EC 2.6.99.-
7. NAD + (2S,3R)-2-[(2-aminophenyl)amino]-3-carboxy-3-hydroxypropanoate <=> NADH + H+ + (2S,3R)-2-[(2-aminophenyl)amino]-3-carboxy-3-oxopropanoate
  unnamed reaction, rxn46154; dG'0 6.4 +/- 0.3 kcal/mol (eQuilibrator)
8. H+ + (2S,3R)-2-[(2-aminophenyl)amino]-3-carboxy-3-oxopropanoate => CO2 + 3-[(2-aminophenyl)amino]-2-oxopropanoate
  unnamed reaction, rxn41207
9. H+ + 3-[(2-aminophenyl)amino]-2-oxopropanoate => H2O + 3,4-dihydroquinoxaline-2-carboxylate
  unnamed reaction, rxn43592
10. Acceptor + 3,4-dihydroquinoxaline-2-carboxylate <=> Quinoxaline-2-carboxylic acid + Donor-H2
  unnamed reaction, rxn46419

Classes: Antibiotic Biosynthesis; Secondary Metabolite Biosynthesis